a 2-acyl-6-[2-phosphoethanolamine-alpha-D-mannosyl-(1->4)-alpha-D-glucosaminyl]-1-(1-radyl,2-acyl-sn-glycero-3-phospho)-1D-myo-inositol + a di-trans,poly-cis-dolichyl beta-D-mannosyl phosphate = a 2-acyl-6-[alpha-D-mannosyl-(1->6)-2-phosphoethanolamine-alpha-D-mannosyl-(1->4)-alpha-D-glucosaminyl]-1-(1-radyl,2-acyl-sn-glycero-3-phospho)-1D-myo-inositol + a di-trans,poly-cis-dolichyl phosphate + H(+)
Rhea reaction RHEA:60992

Left side:
- a 2-acyl-6-[2-phosphoethanolamine-alpha-D-mannosyl-(1->4)-alpha-D-glucosaminyl]-1-(1-radyl,2-acyl-sn-glycero-3-phospho)-1D-myo-inositol [2-acyl-6-[2-phosphoethanolamine-α-D-mannosyl-(1→4)-α-D-glucosaminyl]-1-(1-radyl,2-acyl-sn-glycero-3-phospho)-1D-myo-inositol zwitterion]: CHEBI:144054; formula C25H43N2O25P2R3, charge 0; SMILES *OC[C@H](COP(=O)([O-])O[C@@H]1[C@H](OC(*)=O)[C@H](O)[C@@H](O)[C@H](O)[C@H]1O[C@H]1O[C@H](CO)[C@@H](O[C@H]2O[C@H](CO)[C@@H](O)[C@H](O)[C@@H]2OP(=O)([O-])OCC[NH3+])[C@H](O)[C@H]1[NH3+])OC(*)=O
- a di-trans,poly-cis-dolichyl beta-D-mannosyl phosphate: POLYMER:19501; formula C26H46O9P(C5H8)n-1, charge (-1)(0)n-1; polymer of CHEBI:58211
Right side:
- a 2-acyl-6-[alpha-D-mannosyl-(1->6)-2-phosphoethanolamine-alpha-D-mannosyl-(1->4)-alpha-D-glucosaminyl]-1-(1-radyl,2-acyl-sn-glycero-3-phospho)-1D-myo-inositol [2-acyl-6-[α-D-mannosyl-(1→6)-2-phosphoethanolamine-α-D-mannosyl-(1→4)-α-D-glucosaminyl]-1-(1-radyl,2-acyl-sn-glycero-3-phospho)-1D-myo-inositol zwitterion]: CHEBI:144036; formula C31H53N2O30P2R3, charge 0; SMILES [1*]OC[C@@H](COP(=O)([O-])O[C@@H]1[C@H](OC([3*])=O)[C@H](O)[C@@H](O)[C@H](O)[C@H]1O[C@H]1O[C@H](CO)[C@@H](O[C@H]2O[C@H](CO[C@H]3O[C@H](CO)[C@@H](O)[C@H](O)[C@@H]3O)[C@@H](O)[C@H](O)[C@@H]2OP(=O)([O-])OCC[NH3+])[C@H](O)[C@H]1[NH3+])OC([2*])=O
- a di-trans,poly-cis-dolichyl phosphate: POLYMER:19498; formula C20H35O4P(C5H8)n-1, charge (-2)(0)n-1; polymer of CHEBI:57683
- H(+) [hydron]: CHEBI:15378; formula H, charge 1; SMILES [H+]
Status: preliminary, chemically balanced.
Comment: Indirect evidence based on complementation studies

Enzymes curated in Swiss-Prot (4 proteins, 4 organisms):
- Cricetulus griseus (Chinese hamster) (Cricetulus barabensis griseus): PIGV, GPI alpha-1,6-mannosyltransferase 2 (A0A8C2M425; physiological direction left-to-right; curator inference; PMID:23694781)
- Homo sapiens (Human): PIGV, GPI alpha-1,6-mannosyltransferase 2 (Q9NUD9; physiological direction left-to-right; curator inference; PMID:15623507)
- Mus musculus (Mouse): Pigv, GPI alpha-1,6-mannosyltransferase 2 (Q7TPN3; physiological direction left-to-right; by similarity)
- Rattus norvegicus (Rat): Pigv, GPI alpha-1,6-mannosyltransferase 2 (Q5KR61; physiological direction left-to-right; by similarity)

Literature: PMID:23694781, PMID:15623507, PMID:15720390
